A KEGG ortholog group

[Functional classification]
KEGG Orthology (KO) > Brite Hierarchies > Protein families: genetic information processing > Ubiquitin system
Ubiquitin system > Ubiquitin ligases (E3) > Multi subunit type E3 > Cul5 complex > Target recognizing subunit

The ortholog described above: ankyrin repeat domain-containing protein 9
KEGG ortholog K25208
Symbol: ANKRD9

[Genes in model organisms]
Homo sapiens (human): ANKRD9
Mus musculus (house mouse): Ankrd9
Rattus norvegicus (rat): Ankrd9
Danio rerio (zebrafish): ankrd9, zgc:112001

[References]
Lee Y et al. ANKRD9 is associated with tumor suppression as a substrate receptor subunit of ubiquitin ligase. Biochim Biophys Acta Mol Basis Dis 1864:3145-3153 (2018) PMID:30293565
